One subsystem of Kulyashov2020 - Genome-Scale Metabolic Model for Geobacillus icigianus (BioModels BIOMD0000001091), a genome-scale metabolic model of Geobacillus icigianus: 4 reactions and 6 genes.
The model assigns no subsystems; reactions are grouped by the KEGG pathway of their KEGG reaction, so a group may be only a fragment of its pathway.

reaction | equation | compartment | EC | gene rule | PMID
rxn07875 | Geranial + H2O + NAD <=> Geranic acid + 2 H+ + NADH | cytosol | 1.2.1.86, 1.2.1.- | EP10_17245 and KFX31171.1 | -
rxn07876 | (R)-(+)-Citronellal + H2O + NAD <=> Citronellate + 2 H+ + NADH | cytosol | 1.2.1.- | EP10_17245 and KFX31171.1 | -
rxn07885 | (S)-(-)-Citronellal + H2O + NAD <=> Citronellate + 2 H+ + NADH | cytosol | 1.2.1.- | EP10_17245 and KFX31171.1 | -
3-hydroxy-5-methylhex-4-enoyl-CoA:NAD+ oxidoreductase | 3-Hydroxy-5-methylhex-4-enoyl-CoA + NAD <=> 5-Methyl-3-oxo-4-hexenoyl-CoA + H+ + NADH | cytosol | 1.1.1.35 | EP10_12560 and EP10_03770 and KFX35510.1 and EP10_17485 | -

Subsystem: Geraniol degradation